MetaCyc pathway: pyruvate fermentation to acetate II

3 reactions in ModelSEED biochemistry, ordered through shared intermediates.

1. rxn00154 | pyruvate:NAD+ 2-oxidoreductase (CoA-acetylating) | NAD + CoA + Pyruvate <=> NADH + CO2 + Acetyl-CoA | EC 1.2.1.-, 1.2.1.M10, 1.2.4.1, 1.8.1.4, 2.3.1.12
2. rxn00173 | acetyl-CoA:phosphate acetyltransferase | Phosphate + Acetyl-CoA <=> CoA + Acetylphosphate | EC 2.3.1.8; dG'0 2.9 +/- 0.2 kcal/mol (openTECR)
3. rxn00225 | ATP:acetate phosphotransferase | ATP + Acetate <=> ADP + Acetylphosphate | EC 2.7.2.1, 2.7.2.15; dG'0 3.2 +/- 0.4 kcal/mol (openTECR)

Classes: pyruvate fermentation to lactate; Pyruvate Fermentation to Acetate; Fermentation to Lactate; Fermentation to Acetate; Fermentation of Pyruvate; Fermentation to Short-Chain Fatty Acids; Fermentation to Alcohols; ; Carboxylate Degradation; Generation of Precursor Metabolite and Energy; Degradation/Utilization/Assimilation

Contained in: pyruvate fermentation to acetate and lactate I

Contains: acetate and ATP formation from acetyl-CoA I